a steroid 1,3-dione (cpd39194) in ModelSEED biochemistry

formula C19H26O2R, charge -1; SMILES *C1CCC2C3CCC4CC(=O)[CH-]C(=O)C4(C)C3CCC12C

MetaCyc Steroid-13-Dione; ChEBI 157751

Formed in:
- H2O + 3-Oxo-Delta-1-Steroids + Sulfur-Acceptors <=> 3 H+ + Donor-H2 + a steroid 1,3-dione (rxn55962)
- Sulfur-Acceptors + a 1-hydroxy-3-oxo steroid <=> 3 H+ + Donor-H2 + a steroid 1,3-dione (rxn55964)
- Acceptor + a 1-hydroxy-3-oxo steroid <=> Donor-H2 + a steroid 1,3-dione (rxn57240)
- H2O + 3-Oxo-Delta-1-Steroids + Acceptor <=> Donor-H2 + a steroid 1,3-dione (rxn58491)